Atherosclerosis
Key event 1443, AOP-Wiki

Level of organisation: Individual
Component: process Atherosclerosis (HP:0002621), action increased
Upstream events: Substance interaction with the lung resident cell membrane components; Systemic acute phase response
Taxa (evidence): human (high)
Life stages: All life stages (high)
Sex: Male (high), Female (high)

Part of:
- Substance interaction with lung resident cell membrane components leading to atherosclerosis via acute phase response (AOP 237, as adverse outcome)

How it works:
Atherosclerosis is defined as the thickening of the arterial wall towards the lumen. The thickening, called atherosclerotic plaques, is composed of macrophages, smooth muscle cells, lymphocytes, lipids (including cholesterol), and connective tissue. This thickening reduces the space in the blood vessels which is available for the blood flow (Widmaier, Raff, Strang, & Vander, 2016).
According to Gui et al, 2022 (Gui, Zheng, & Cao, 2022), the pathology of atherosclerosis can be divided into three stages: (a) lipid-streak stage, (b) fibrous plaque stage, and (c) advanced lesions and thrombosis (Gui et al., 2022). In the lipid-streak stage, various forms of lipids undergo retention and trapping by arterial walls. Macrophages infiltrate into the intima of the arterial wall and uptake excessive lipids, leading to the formation of foam cells. Thus, foam cell formation is a key step in the initiation and progression of atherosclerosis. In the fibrous plaque stage, the vascular smooth muscle cells migrate to the intima of the arterial wall and generate the fibrous cap at the atherosclerotic site. The thick fibrous cap contributes to a stable plaque. Excessive accumulation of foam cells leads to necrosis within atherosclerotic plaques. In the advanced lesions and thrombosis stage, the necrotic core grows and the fibrous cap diminishes. The components of the necrotic core interact with blood coagulation cells and factors and trigger thrombosis.

How it is measured or detected:
No suitable test method was identified in TSAR - Tracking System for Alternative methods towards Regulatory acceptance at https://tsar.jrc.ec.europa.eu/type-regulationstandard/oecd (assessed on May 21, 2026).
Other methods include:
Current in vitro models have been used to evaluate different parts of the atherosclerosis development, for example: expression of adhesion molecules, adhesion of monocytes to endothelial cells, monocytes migration and foam cell formation (Chen et al., 2021).
In animal models, the induction and/or progression of atherosclerosis after exposure to a stressor can be studied. Examples of these are the ApoE-/- and LdLr-/- mouse models and the Watanabe rabbit model, where the development of atherosclerotic can be assessed (Gistera, Ketelhuth, Malin, & Hansson, 2022).
In humans, atherosclerosis is diagnosed by clinicians. Techniques that allow direct visualization of atherosclerotic plaques include ultrasonography, computed tomography angiography, magnetic resonance imaging, and optical coherence tomography (Libby et al., 2019). These techniques can measure the intima thickness of arteries, along with detection of calcified components (Poyrazoglu, Vurdem, Arslan, & Uytun, 2016; van der Meer et al., 2004). Techniques that allow the evaluation of atherosclerosis without direct visualization of plaques include angiography, aortic pulse wave velocity and the ankle-arm systolic blood pressure index (Libby et al., 2019; Rodondi et al., 2010; van der Meer et al., 2004). Finally, nonspecific, inflammatory markers are also used to evaluate atherosclerosis. These include blood levels of interleukin 6 (IL-6), C-reactive protein and tumor necrosis factor α (TNF-α) (Rodondi et al., 2010).

Taxonomic applicability:
- Taxonomic applicability: Human.
- Life stages applicability: All life stages. Although atherosclerosis is mostly observed in adult humans, this condition begins early in life, and progresses through adulthood (McGill, McMahan, & Gidding, 2008; McMahan et al., 2005). Children with chronic inflammation diseases have shown to develop atherosclerosis in early childhood. (Tyrrell et al., 2010; Yamamura et al., 2014).
- Sex applicability: Unspecific, atherosclerosis is manifested in males and females (Libby, 2021).

References:
Chen, J., Zhang, X., Millican, R., Lynd, T., Gangasani, M., Malhotra, S., . . . Jun, H. W. (2021). Recent Progress in in vitro Models for Atherosclerosis Studies. Front Cardiovasc Med, 8, 790529. doi:10.3389/fcvm.2021.790529
Frostegard, J. (2013). Immunity, atherosclerosis and cardiovascular disease. BMC Med, 11, 117. doi:10.1186/1741-7015-11-117
Gistera, A., Ketelhuth, D. F. J., Malin, S. G., & Hansson, G. K. (2022). Animal Models of Atherosclerosis-Supportive Notes and Tricks of the Trade. Circ Res, 130(12), 1869-1887. doi:10.1161/CIRCRESAHA.122.320263
Gui, Y., Zheng, H., & Cao, R. Y. (2022). Foam Cells in Atherosclerosis: Novel Insights Into Its Origins, Consequences, and Molecular Mechanisms. Front Cardiovasc Med, 9, 845942. doi:10.3389/fcvm.2022.845942
Jebari-Benslaiman, S., Galicia-Garcia, U., Larrea-Sebal, A., Olaetxea, J. R., Alloza, I., Vandenbroeck, K., . . . Martin, C. (2022). Pathophysiology of Atherosclerosis. Int J Mol Sci, 23(6). doi:10.3390/ijms23063346
Libby, P. (2021). The changing landscape of atherosclerosis. Nature, 592(7855), 524-533. doi:10.1038/s41586-021-03392-8
Libby, P., Buring, J. E., Badimon, L., Hansson, G. K., Deanfield, J., Bittencourt, M. S., . . . Lewis, E. F. (2019). Atherosclerosis. Nat Rev Dis Primers, 5(1), 56. doi:10.1038/s41572-019-0106-z
McGill, H. C., Jr., McMahan, C. A., & Gidding, S. S. (2008). Preventing heart disease in the 21st century: implications of the Pathobiological Determinants of Atherosclerosis in Youth (PDAY) study. Circulation, 117(9), 1216-1227. doi:10.1161/CIRCULATIONAHA.107.717033
McMahan, C. A., Gidding, S. S., Fayad, Z. A., Zieske, A. W., Malcom, G. T., Tracy, R. E., . . . McGill, H. C., Jr. (2005). Risk scores predict atherosclerotic lesions in young people. Arch Intern Med, 165(8), 883-890. doi:10.1001/archinte.165.8.883
Poyrazoglu, H. G., Vurdem, U. E., Arslan, A., & Uytun, S. (2016). Evaluation of carotid intima-media thickness in children with migraine: a marker of subclinical atherosclerosis. Neurol Sci, 37(10), 1663-1669. doi:10.1007/s10072-016-2648-0
Rodondi, N., Marques-Vidal, P., Butler, J., Sutton-Tyrrell, K., Cornuz, J., Satterfield, S., . . . Body Composition, S. (2010). Markers of atherosclerosis and inflammation for prediction of coronary heart disease in older adults. Am J Epidemiol, 171(5), 540-549. doi:10.1093/aje/kwp428
Tyrrell, P. N., Beyene, J., Feldman, B. M., McCrindle, B. W., Silverman, E. D., & Bradley, T. J. (2010). Rheumatic disease and carotid intima-media thickness: a systematic review and meta-analysis. Arterioscler Thromb Vasc Biol, 30(5), 1014-1026. doi:10.1161/ATVBAHA.109.198424
Vaduganathan, M., Mensah, G. A., Turco, J. V., Fuster, V., & Roth, G. A. (2022). The Global Burden of Cardiovascular Diseases and Risk: A Compass for Future Health. J Am Coll Cardiol, 80(25), 2361-2371. doi:10.1016/j.jacc.2022.11.005
van der Meer, I. M., Bots, M. L., Hofman, A., del Sol, A. I., van der Kuip, D. A., & Witteman, J. C. (2004). Predictive value of noninvasive measures of atherosclerosis for incident myocardial infarction: the Rotterdam Study. Circulation, 109(9), 1089-1094. doi:10.1161/01.CIR.0000120708.59903.1B
WHO. (2023). Ambient air pollution. Retrieved from https://www.who.int/news-room/fact-sheets/detail/ambient-(outdoor)-air-quality-and-health
Widmaier, E. P., Raff, H., Strang, K. T., & Vander, A. J. (2016). Vander's human physiology : the mechanisms of body function (Fourteenth edition. ed.). New York, NY: McGraw-Hill.
Yamamura, K., Takada, H., Uike, K., Nakashima, Y., Hirata, Y., Nagata, H., . . . Hara, T. (2014). Early progression of atherosclerosis in children with chronic infantile neurological cutaneous and articular syndrome. Rheumatology (Oxford), 53(10), 1783-1787. doi:10.1093/rheumatology/keu180